Organism: Homo sapiens

Regulation collected from pathway and interaction resources:
- Transcription factors without a cited paper, each regulates transcription of [this gene product]: STAT1 [KEGG, PAZAR, DoRothEA confidence A]
- hsa-miR-5787 targets the mRNA of [this gene product] [miRTarBase; PMID 22062548]
- Binding partners, no direction known: RPS15A [HPRD, SPIKE; PMID 16189514, 16713569]; SIRT6 [HINT, HPRD, SPIKE; PMID 33742100, 16189514, 16713569]; UBQLN4 [HPRD, SPIKE; PMID 16713569]

Intercellular roles and location: intracellular

Target: ELF5
Identifier: Q9UKW6
Protein name: ETS-related transcription factor Elf-5